Thiram
Gallus gallus, Comparative Toxicogenomics Database, MeSH D013893

Thiram results in increased expression of mRNA:
- HMOX1, IL6, IL8L2, NFE2L2, NFKB1, NOS2, SOD1, SOD2, SOD3, TNF (PMID 36288636)
- MIR132A, MIR203A, MIR212, MIR216B, MIR489 (PMID 30889403)
- MMP13, VEGFA (PMID 15899490)
- CTNNB1 (PMID 36183428)

Thiram results in decreased expression of mRNA:
- MIR130C, MIR148A, MIR205, MIR6561 (PMID 30889403)
- BCL2, FLT1, KDR (PMID 17954590)
- HSP90AA1, HSPD1, IL10 (PMID 36288636)
- GSK3B, SPP1 (PMID 36183428)
- MMP13, RUNX2 (PMID 24235232)
- P2RX7 (PMID 29750168)

Thiram results in decreased expression of protein:
- CAT (PMID 36288636)
- GALE (PMID 23358143)
- P2RX7 (PMID 29750168)

Thiram affects the expression of mRNA:
- BCL2, COL10A1 (PMID 24235232)

Thiram results in increased cleavage of protein:
- CASP3, PARP1 (PMID 36288636)

Thiram results in increased expression of protein:
- NFE2L2 (PMID 36288636)
- SERPINH1 (PMID 23358143)

Thiram results in decreased activity of protein:
- DBH (PMID 6420938)

Thiram results in increased activity of protein:
- NOS2 (PMID 36288636)

Thiram results in increased phosphorylation of protein:
- RELA (PMID 36288636)

Interactions in context:
- VEGFA protein affects the reaction [Thiram affects the expression of BCL2 mRNA] (PMID 24235232)
- Butyric Acid inhibits the reaction [Thiram results in increased expression of CTNNB1 mRNA] (PMID 36183428)
- Butyric Acid inhibits the reaction [Thiram results in decreased expression of GSK3B mRNA] (PMID 36183428)
- VEGFA protein affects the reaction [Thiram results in decreased expression of MMP13 mRNA] (PMID 24235232)
- icariin inhibits the reaction [Thiram results in decreased expression of P2RX7 protein] (PMID 29750168)
- Butyric Acid affects the reaction [Thiram results in decreased expression of RUNX2 mRNA] (PMID 36183428)
- VEGFA protein affects the reaction [Thiram results in decreased expression of RUNX2 mRNA] (PMID 24235232)
- Butyric Acid inhibits the reaction [Thiram results in decreased expression of SPP1 mRNA] (PMID 36183428)

Effects on cell and tissue processes:
- Thiram affects amine metabolic process, in Heart (PMID 36288636)
- [Thiram affects amine metabolic process] which results in decreased abundance of Tyramine, in Heart (PMID 36288636)
- Thiram affects amino acid metabolic process, in Heart (PMID 36288636)
- [Thiram affects amino acid metabolic process] which results in decreased abundance of Asparagine, in Heart (PMID 36288636)
- [Thiram affects amino acid metabolic process] which results in decreased abundance of Leucine, in Heart (PMID 36288636)
- [Thiram affects amino acid metabolic process] which results in decreased abundance of N-acetyl-L-arginine, in Heart (PMID 36288636)
- [Thiram affects amino acid metabolic process] which results in decreased abundance of N-epsilon-acetyllysine, in Heart (PMID 36288636)
- [Thiram affects amino acid metabolic process] which results in decreased abundance of N,N-dimethylarginine, in Heart (PMID 36288636)
- [Thiram affects amino acid metabolic process] which results in decreased abundance of Norleucine, in Heart (PMID 36288636)
- [Thiram affects amino acid metabolic process] which results in decreased abundance of Phenylalanine, in Heart (PMID 36288636)
- [Thiram affects amino acid metabolic process] which results in decreased abundance of Threonine, in Heart (PMID 36288636)
- [Thiram affects amino acid metabolic process] which results in decreased abundance of trimethyllysine, in Heart (PMID 36288636)
- [Thiram affects amino acid metabolic process] which results in decreased abundance of Valine, in Heart (PMID 36288636)
- Thiram results in increased apoptotic chromosome condensation, in Heart (PMID 36288636)
- Thiram results in increased apoptotic process, in Myocytes, Cardiac (PMID 36288636)
- Thiram affects carbohydrate metabolic process, in Heart (PMID 36288636)
- [Thiram affects carbohydrate metabolic process] which results in decreased abundance of 6-deoxyglucose, in Heart (PMID 36288636)
- [Thiram affects carbohydrate metabolic process] which results in decreased abundance of Xylitol, in Heart (PMID 36288636)
- Thiram affects carboxylic acid metabolic process, in Heart (PMID 36288636)
- [Thiram affects carboxylic acid metabolic process] which results in decreased abundance of glyceric acid, in Heart (PMID 36288636)
- [Thiram affects carboxylic acid metabolic process] which results in decreased abundance of threonic acid, in Heart (PMID 36288636)
- [Thiram affects carboxylic acid metabolic process] which results in increased abundance of 4-hydroxyphenyllactic acid, in Heart (PMID 36288636)
- Thiram results in increased creatine kinase activity, in Serum (PMID 36288636)
- Thiram affects creatinine metabolic process, in Heart (PMID 36288636)
- [Thiram affects creatinine metabolic process] which results in decreased abundance of Creatinine, in Heart (PMID 36288636)
- Thiram results in increased detection of oxidative stress, in Heart (PMID 36288636)
- [Thiram results in increased detection of oxidative stress] which results in increased abundance of Hydrogen Peroxide, in Heart (PMID 36288636)
- [Thiram results in increased detection of oxidative stress] which results in increased abundance of Malondialdehyde, in Heart (PMID 36288636)
- Thiram affects fatty acid metabolic process, in Heart (PMID 36288636)
- [Thiram affects fatty acid metabolic process] which results in increased abundance of Myristic Acid, in Heart (PMID 36288636)
- Thiram affects glucosamine metabolic process, in Heart (PMID 36288636)
- [Thiram affects glucosamine metabolic process] which results in decreased abundance of Acetylglucosamine, in Heart (PMID 36288636)
- Thiram results in decreased glutathione peroxidase activity, in Kidney (PMID 24235232)
- Thiram results in decreased glutathione peroxidase activity, in Liver (PMID 24235232)
- Thiram results in decreased glutathione peroxidase activity, in Heart (PMID 36288636)
- VEGFA protein inhibits the reaction [Thiram results in decreased glutathione peroxidase activity], in Kidney (PMID 24235232)
- VEGFA protein inhibits the reaction [Thiram results in decreased glutathione peroxidase activity], in Liver (PMID 24235232)
- Thiram results in decreased glutathione transferase activity, in Heart (PMID 36288636)
- Thiram results in decreased growth plate cartilage axis specification, in Tibia (PMID 30889403)
- Thiram results in decreased growth plate cartilage chondrocyte development, in Tibia (PMID 30889403)
- Thiram results in increased lactate dehydrogenase activity, in Serum (PMID 36288636)
- Thiram results in increased L-aspartate:2-oxoglutarate aminotransferase activity, in Serum (PMID 36288636)
- Thiram results in increased leukocyte migration involved in inflammatory response, in Heart (PMID 36288636)
- Thiram results in increased necrotic cell death, in Myocytes, Cardiac (PMID 36288636)
- Butyric Acid inhibits the reaction [Thiram results in increased negative regulation of angiogenesis], in Tibia (PMID 36183428)
- icariin inhibits the reaction [Thiram results in increased negative regulation of angiogenesis], in Tibia, Growth Plate (PMID 29750168)
- Thiram results in increased negative regulation of angiogenesis, in Tibia, Growth Plate (PMID 29750168)
- Thiram results in increased negative regulation of angiogenesis, in Tibia (PMID 36183428)
- Thiram affects palmitic acid metabolic process, in Heart (PMID 36288636)
- [Thiram affects palmitic acid metabolic process] which results in increased abundance of 16-hydroxypalmitic acid, in Heart (PMID 36288636)
- Thiram affects phospholipid metabolic process, in Heart (PMID 36288636)
- [Thiram affects phospholipid metabolic process] which results in increased abundance of 1-oleoyl lysophosphatidylcholine, in Heart (PMID 36288636)
- [Thiram affects phospholipid metabolic process] which results in increased abundance of 1-palmitoyl-2-lysophosphatidylcholine, in Heart (PMID 36288636)
- [Thiram affects phospholipid metabolic process] which results in increased abundance of stearoyl alpha-lysolecithin, in Heart (PMID 36288636)
- [Thiram affects phospholipid metabolic process] which results in increased abundance of We 201, in Heart (PMID 36288636)
- Thiram affects pyrimidine nucleoside metabolic process, in Heart (PMID 36288636)
- [Thiram affects pyrimidine nucleoside metabolic process] which results in decreased abundance of 2'-O-methylcytidine, in Heart (PMID 36288636)
- [Thiram affects pyrimidine nucleoside metabolic process] which results in decreased abundance of Cytidine, in Heart (PMID 36288636)
- Thiram affects quinone metabolic process, in Heart (PMID 36288636)
- [Thiram affects quinone metabolic process] which results in decreased abundance of flumequine, in Heart (PMID 36288636)
- Thiram affects ribonucleoside metabolic process, in Heart (PMID 36288636)
- [Thiram affects ribonucleoside metabolic process] which results in decreased abundance of 1-methylguanosine, in Heart (PMID 36288636)
- [Thiram affects ribonucleoside metabolic process] which results in decreased abundance of Inosine, in Heart (PMID 36288636)
- [Thiram affects ribonucleoside metabolic process] which results in decreased abundance of Pseudouridine, in Heart (PMID 36288636)
- [Thiram affects ribonucleoside metabolic process] which results in decreased abundance of Uridine, in Heart (PMID 36288636)
- [Thiram affects ribonucleoside metabolic process] which results in increased abundance of deoxyinosine, in Heart (PMID 36288636)
- Thiram results in decreased superoxide dismutase activity, in Liver (PMID 24235232)
- Thiram results in decreased superoxide dismutase activity, in Kidney (PMID 24235232)
- Thiram results in decreased superoxide dismutase activity, in Heart (PMID 36288636)
- VEGFA protein inhibits the reaction [Thiram results in decreased superoxide dismutase activity], in Liver (PMID 24235232)
- VEGFA protein inhibits the reaction [Thiram results in decreased superoxide dismutase activity], in Kidney (PMID 24235232)
- Thiram affects taurine metabolic process, in Heart (PMID 36288636)
- [Thiram affects taurine metabolic process] which results in decreased abundance of Taurine, in Heart (PMID 36288636)
- [Thiram affects taurine metabolic process] which results in decreased abundance of Taurolithocholic Acid, in Heart (PMID 36288636)
- Thiram affects uracil metabolic process, in Heart (PMID 36288636)
- [Thiram affects uracil metabolic process] which results in decreased abundance of Uracil, in Heart (PMID 36288636)
- Thiram affects urea metabolic process, in Heart (PMID 36288636)
- [Thiram affects urea metabolic process] which results in decreased abundance of Allantoin, in Heart (PMID 36288636)
- Thiram affects vitamin E metabolic process, in Heart (PMID 36288636)
- [Thiram affects vitamin E metabolic process] which results in increased abundance of alpha-Tocopherol, in Heart (PMID 36288636)
- Thiram affects xanthine metabolic process, in Heart (PMID 36288636)
- [Thiram affects xanthine metabolic process] which results in decreased abundance of Hypoxanthine, in Heart (PMID 36288636)
- [Thiram affects xanthine metabolic process] which results in decreased abundance of Xanthine, in Heart (PMID 36288636)
